Organism: Plasmodium falciparum 3D7
Source: Malaria Parasite Metabolic Pathways (MPMP)

Proteins in the map:
- Actin: PF3D7_1246200 (actin I)
- alpha tubulin 1: PF3D7_0903700
- alpha tubulin 2: PF3D7_0422300 (alpha tubulin 2, transcript expression profile microgametocyte)
- DC3: PF3D7_1444200 (EF-hand calcium-binding domain-containing protein, putative)
- dynein beta chain: PF3D7_1465800 (dynein beta chain, putative)
- IC70: PF3D7_0922000 (dynein intermediate chain, putative)
- IC78: PF3D7_1426300 (dynein intermediate chain, putative)
- LC14: PF3D7_1462000 (thioredoxin-like protein)
- LC19: PF3D7_1114000 (dynein light chain Tctex-type, putative)
- LC7: PF3D7_1020100 (flagellar outer arm dynein-associated protein, putative)
- LC8: PF3D7_1213600 (dynein light chain 1, putative)
- LC9: PF3D7_0927500 (dynein light chain, putative)
- OADynein beta: PF3D7_1122900 (dynein heavy chain, putative)
- OADynein-alpha: PF3D7_0905300 (dynein heavy chain, putative)
- OADynein-beta: PF3D7_1023100 (dynein heavy chain, putative)
- P28: PF3D7_1420800 (dynein light chain, putative)
- PF16: PF3D7_1130800 (armadillo repeat protein PF16, putative)
- PF20: PF3D7_0510800 (WD repeat-containing protein, putative)
- RSP11: PF3D7_0627000 (conserved Plasmodium protein, unknown function)
- RSP9: PF3D7_1215800 (radial spoke head protein 9, putative)
- tubulin beta chain: PF3D7_1008700

This is the pathway Hypothetical distribution of proteins detected in microgamete proteome in the flagellar axoneme

Category: Physiology > Other organelles
